ARHGAP8 (Rho GTPase activating protein 8)
Signalling relations curated in SPIKE. Organism: Homo sapiens.

Member of: RhoGAPs (family)
Interacts with: SH3GL1 [PMID 15944398]